# Shigella IpaA to ITGA/B-RhoGEF-RhoA signaling pathway
KEGG network element N01074, Homo sapiens
Type: Pathogen

Definition:
IpaA -> RHOA -> ROCK1/2 -> MLC

Steps:
1. IpaA (sipA) activates RHOA.
2. RHOA activates ROCK1/2 (ROCK1, ROCK2).
3. ROCK1/2 activates MLC (MYL12B, MYL9, MYL12A, MYL11, MYL2, MYL5, MYL7, MYL10).

Perturbants:
  K13284 (IpaA)  sipA; invasin A

Genes:
  RHOA; ras homolog family member A (GeneID 387)
  ROCK1; Rho associated coiled-coil containing protein kinase 1 (GeneID 6093)
  ROCK2; Rho associated coiled-coil containing protein kinase 2 (GeneID 9475)
  MYL12B; myosin light chain 12B (GeneID 103910)
  MYL9; myosin light chain 9 (GeneID 10398)
  MYL12A; myosin light chain 12A (GeneID 10627)
  MYLPF; myosin light chain, phosphorylatable, fast skeletal muscle (GeneID 29895)
  MYL2; myosin light chain 2 (GeneID 4633)
  MYL5; myosin light chain 5 (GeneID 4636)
  MYL7; myosin light chain 7 (GeneID 58498)
  MYL10; myosin light chain 10 (GeneID 93408)

Network maps:
  Shigella (nt06182)

Pathways:
  Shigellosis (hsa05131)

Diseases:
  Shigellosis (H00299)

References:
  Demali KA et al. IpaA targets beta1 integrins and rho to promote actin cytoskeleton rearrangements necessary for Shigella entry. J Biol Chem 281:39534-41 (2006) PMID:17060328
